KCNN3 (Homo sapiens): relations recorded in Comparative Toxicogenomics Database
Pathway Commons computed the links between genes from records about chemicals. Many just mean that two genes share a chemical or a treatment in the cited papers.

KCNN3 has its expression controlled by NOG [PMID 27188386].
KCNN3 is affected by 1-Ethyl-2-benzimidazolinone [PMID 17486140]; Aflatoxin B2 alpha [PMID 30157460]; Ca ++ [PMID 17486140]; DCEBIO [PMID 17486140]; Delta(9)-tetrahydrocannabinol [PMID 29691375]; N(alpha)-methyl-L-tryptophan [PMID 31054353]; S-(1,2-dichlorovinyl)-L-cysteine [PMID 35811015]; acrylamide [PMID 32763439]; aflatoxin B1 [PMID 27153756, 30157460]; all-trans-retinoic acid [PMID 30416051]; benzo[a]pyrene [PMID 27901495, 30157460]; benzo[e]pyrene [PMID 30157460]; bis(2-ethylhexyl) phthalate [PMID 31163220]; bisphenol A [PMID 31601247]; copper(II) sulfate [PMID 19549813]; dorsomorphin [PMID 27188386]; doxorubicin [PMID 29803840]; ethyl methanesulfonate [PMID 23649840]; fulvestrant [PMID 31601247]; lipopolysaccharide [PMID 35811015]; methapyrilene [PMID 30157460]; methylmercury chloride [PMID 28001369]; niclosamide [PMID 36318118]; panobinostat [PMID 26272509, 27188386]; paracetamol [PMID 22230336].
KCNN3 is affected by phenylmercury acetate [PMID 26272509, 27188386]; propanal [PMID 26079696]; silicon dioxide [PMID 23806026, 25895662]; sunitinib [PMID 31533062]; valproic acid [PMID 25979313, 28001369, 29154799].